A KEGG ortholog group

Functional classification:
KEGG Orthology (KO) > Brite Hierarchies > Protein families: genetic information processing > Transcription machinery
Transcription machinery > Eukaryotic type > RNA polymerase I system > Other transcription-related factors > Transcription initiation factors

This ortholog is RNA polymerase I-specific transcription initiation factor RRN5.
KEGG ortholog K15217
Symbol: RRN5

Genes in model organisms:
Saccharomyces cerevisiae (budding yeast): RRN5
Schizosaccharomyces pombe (fission yeast): rrn5

References:
Keener J et al. Reconstitution of yeast RNA polymerase I transcription in vitro from purified components. TATA-binding protein is not required for basal transcription. J Biol Chem 273:33795-802 (1998) PMID:9837969
